MNXR169817: reaction in the MetaNetX namespace

Reaction: reduced [NADPH--hemoprotein reductase] (MNXM1090405) + (5Z,8Z,11Z,14Z,17Z)-eicosapentaenoate (MNXM727959) + O2 (MNXM735438) = oxidized [NADPH--hemoprotein reductase] (MNXM1090406) + 8,9-epoxy-(5Z,11Z,14Z,17Z)-eicosatetraenoate (MNXM39227) + H2O (WATER)
Not balanced or not checked.
Compounds:
- reduced [NADPH--hemoprotein reductase] (MNXM1090405; rheaG:11964)
- (5Z,8Z,11Z,14Z,17Z)-eicosapentaenoate (MNXM727959; chebi:58562), C20H29O2, charge -1, SMILES CC/C=C\C/C=C\C/C=C\C/C=C\C/C=C\CCCC(=O)[O-]
- O2 (MNXM735438; chebi:15379), O2, charge 0, SMILES O=O
- oxidized [NADPH--hemoprotein reductase] (MNXM1090406; rheaG:11965)
- 8,9-epoxy-(5Z,11Z,14Z,17Z)-eicosatetraenoate (MNXM39227; chebi:136439), C20H29O3, charge -1, SMILES CC/C=C\C/C=C\C/C=C\CC1OC1C/C=C\CCCC(=O)[O-]
- H2O (WATER; mnx:WATER), H2O, charge 0, SMILES [H]O[H]

The same reaction in each source database:
- Rhea 52168: (5Z,8Z,11Z,14Z,17Z)-eicosapentaenoate + reduced [NADPH--hemoprotein reductase] + O2 = 8,9-epoxy-(5Z,11Z,14Z,17Z)-eicosatetraenoate + oxidized [NADPH--hemoprotein reductase] + H2O + H(+)
